Pathway figure: Wnt signaling in gastric cancer: current progress and future prospects
Paper: Wnt signaling in gastric cancer: current progress and future prospects. Ruyue Han, et al. Front Oncol. 2024;14:1410513. PMC11216096, F1
Possible Homo sapiens genes, matched automatically to the figure's text: CDH1, APC, RAC1, RHOA, UNK, CTNNB1

Caption: Wnt signaling pathway in gastric cancer (A) Wnt/β-catenin signaling pathway: in the absence of a Wnt ligand, β-catenin is degraded by the destruction complex; in the presence of a Wnt ligand, Wnt ligand binds to the receptor, and β-catenin separates from the destruction complex and is transported to the nucleus, resulting in the expression of target genes. (B) Wnt/PCP pathway: Wnt ligand binds to the Fzd receptor and phosphorylates Dvl. Phosphorylated Dvl activates RHOA and Rac1, causing downstream cascade reactions. (C) Wnt/Ca2+pathway: Increased intracytoplasmic Ca2+ activates the protein phosphatase Cn, PKC, and CAMKII. CaMKII and PKC activate NF-κB and CREB. Cn activates nuclear factor of T cells (NFAT).
